fatty acid biosynthesis initiation I (PWY-4381)

Organism: Pseudomonas aeruginosa PAO1
Source: PAMDB

Proteins
Biotin carboxylase (accC, PA4848); Biotin carboxyl carrier protein of acetyl-CoA carboxylase (accB, PA4847); Acetyl-coenzyme A carboxylase carboxyl transferase subunit alpha (accA, PA3639); Acetyl-coenzyme A carboxylase carboxyl transferase subunit beta (accD, PA3112); probable acyl-CoA carboxylase subunit (PA0494); Malonyl CoA-acyl carrier protein transacylase (fabD, PA2968); 3-oxoacyl-[acyl-carrier-protein] synthase III acetyl CoA ACP transacetylase; beta-ketoacyl-ACP synthase III (fabH2, PA3333); PqsD (pqsD, PA0999); hypothetical protein (PA3286)

Metabolites
CO2; coenzyme+A; hydrogen+carbonate; acetyl-CoA; ATP; H+; malonyl-CoA; phosphate; ADP